Canonical pathway of miRNA biogenesis in human
Noncoding Genomics in Gastric Cancer and the Gastric Precancerous Cascade: Pathogenesis and Biomarkers. Alejandra Sandoval-Bórquez, et al. Dis Markers. 2015;2015:503762. PMC4563069, F4

Canonical pathway of miRNA biogenesis in human. miRNAs are transcribed by RNA polymerase II (RNAP II) from intergenic, intronic, or polycistronic loci to long primary transcript, called primary miRNA (pri-miRNA), which consists in a stem, a terminal loop, and single-stranded RNA segments at both the 5′- and 3′-UTR sides. Microprocessor complex (Drosha and DGCR8 cofactor) cleaves the stem-loop and releases a small hairpin-shaped RNA, called precursor miRNA (pre-miRNA). Following, pre-miRNA is exported into the cytoplasm by the transport complex formed by protein exportin 5 (EXP5) and GTP-binding nuclear protein RAN-GTP. Subsequently, pre-miRNAs are cleaved by a ternary complex formed by Dicer, TAR RNA Binding Protein (TRBP), and Protein Activator of PKR (PACT), producing small RNA duplexes (miRNA-miRNA ∗). Next, these are loaded onto an Argonaute protein (AGO) to form an immature RNA-Induced Silencing Complex (RISC) or pre-RISC, in a process mediated for Heat shock cognate 70- (Hsc70-) Heat shock protein (Hsp90) chaperone complex. AGO protein separates the two strands to generate a mature RISC effector. Finally, RISC binds the target mRNA through complementary binding of 6 to 8 base pairs of the miRNA, with a specific sequence of the target resulting in the gene silencing.

Text mining of the figure suggests these Homo sapiens genes: FBXW7, DICER1, EIF2AK2, SCPEP1, DROSHA
